MNXR104623: Succinate transport out via proton antiport

Reaction: PMF [side 1] + succinate [side 2] = PMF [side 2] + succinate [side 1]
Mass and charge balanced. Transport between compartments.
Compounds:
- PMF (MNXM01; mnx:PMF), H, charge 1, SMILES [H+]
- succinate (MNXM25; chebi:30031), C4H4O4, charge -2, SMILES O=C([O-])CCC(=O)[O-]

The same reaction in each source database:
- BiGG SUCCt3 (Succinate transport out via proton antiport): H+ [cytosol] + Succinate [extracellular] = Succinate [cytosol] + H+ [extracellular]
- BiGG SUCCt3pp (Succinate transport out via proton antiport (periplasm)): H+ [cytosol] + Succinate [periplasm] = Succinate [cytosol] + H+ [periplasm]
- ModelSEED rxn09270 (succinate transport out via proton antiport (periplasm); SUCCt3pp; succinate transport out via proton antiport): Succinate [inside] + H+ [outside] = Succinate [outside] + H+ [inside]
- VMH SUCCt3: h [extracellular] + Succinate [cytosol] => h [cytosol] + Succinate [extracellular]
